TMEM70 (transmembrane protein 70)
Signalling relations curated in SPIKE. Organism: Homo sapiens.

- Interacts with: PHC2 (Y2H) [PMID 16169070]